Organism: Homo sapiens

Complexes listed under this subunit:
- SNRPD1, [this subunit] [PDB; PDB:1b34]
- GEMIN2, SNRPE, SNRPF, SNRPD1, [this subunit], SMN1 [PDB; PDB:5xjs]
- HT_DM_Cluster206: SNRPB2, SNRPA, SNRPG, [this subunit] [Compleat; PMID 22036573]
- SNRPB, SNRPE, SNRPF, SNRPG, SNRPD1, [this subunit], SNRPD3, SNRNP48, ZMAT5 [PDB; PDB:9gcl]
- SNRPB, SNRPE, SNRPF, SNRPG, SNRPD1, [this subunit], SNRPD3, SNRNP48, PDCD7, ZMAT5 [PDB; PDB:9gc0]
- GEMIN2, SNRPE, SNRPF, SNRPG, SNRPD1, [this subunit], SMN1 [PDB; PDB:5xjr, PDB:5xju, PDB:5xjl, PDB:5xjq, PDB:5xjt]
- SMN1-SIP1-SNRP complex: GEMIN2, SNRPB, SNRPE, SNRPD1, [this subunit], SNRPD3, SMN1 [CORUM, Compleat; PMID 9323129]
- SNRNP70 x2, SNRPA x2, SNRPB x2, SNRPE x2, SNRPF x2, SNRPG x2, SNRPD1 x2, [this subunit] x2, SNRPD3 x2 [PDB; PDB:3pgw]
- SNRNP200, PRPF6, CD2BP2, SNRPB, SNRPE, SNRPF, SNRPG, SNRPD1, [this subunit], SNRPD3, EFTUD2, PRPF8, DDX23 [PDB; PDB:8q91]
- SMN complex: GEMIN2, SNRPB, SNRPE, SNRPF, SNRPG, SNRPD1, [this subunit], SNRPD3, SMN1, DDX20 [CORUM, Compleat; PMID 10601333]
- SMN containing complex: GEMIN2, LGALS1, LGALS3, GEMIN4, SNRPD1, [this subunit], SNRPD3, SMN1 [CORUM, Compleat; PMID 11522829]
- SNRPB, SNRPE, SNRPF, SNRPG, SNRPD1, [this subunit], SNRPD3, SNRNP35, SNRNP48, PDCD7, SNRNP25, ZMAT5 [PDB; PDB:8r7n, PDB:9gbw]
- SNRNP70 x4, SNRPC x4, SNRPB x4, SNRPE x4, SNRPF x4, SNRPG x4, SNRPD1 x4, [this subunit] x4, SNRPD3 x4 [PDB; PDB:3cw1, PDB:4pjo]
- SF3B1, SNRPB, SNRPE, SNRPF, SNRPG, SNRPD1, [this subunit], SNRPD3, SF3B2, SF3B3, SF3B4, PHF5A, SCNM1, SF3B5, SF3B6 [PDB; PDB:8y7e]
- 20S methylosome and RG-containing Sm protein complex: PRMT5, SNRPB, CLNS1A, SNRPD1, [this subunit], SNRPD3 [CORUM, Compleat; PMID 11713266]
- SNRNP200, PRPF6, CD2BP2, SNRPB, SNRPE, SNRPF, SNRPG, SNRPD1, [this subunit], SNRPD3, EFTUD2, PRPF8, SNRNP40, TSSC4 [PDB; PDB:8q7q, PDB:8q7v]
- HTATSF1, SF3B1, SNRPB2, SNRPA1, SNRPB, SNRPE, SNRPF, SNRPG, SNRPD1, [this subunit], SNRPD3, SF3A3, SF3B2, SF3B4, SF3A2, SF3A1, DDX46, SF3B6 [PDB; PDB:6y53]
- 6S methyltransferase and RG-containing Sm proteins complex: SNRPB, CLNS1A, SNRPE, SNRPF, SNRPG, SNRPD1, [this subunit], SNRPD3 [CORUM, Compleat; PMID 11713266]
- Sm complex: SNRPB x12, SNRPE x12, SNRPF x12, SNRPG x12, SNRPD1 x12, [this subunit] x12, SNRPD3 x12 [ComplexPortal, PDB; PMID 21113136, 14755292, 15564372; PDB:4wzj]
- SMN complex: GEMIN2, SNRPA, SNRPB, GEMIN4, SNRPE, SNRPF, SNRPG, SNRPD1, [this subunit], SNRPD3, SNRPN, GEMIN5, GEMIN6, GEMIN7, DDX20 [CORUM, Compleat; PMID 11748230]
- 12S U11 snRNP: SNRPB, SNRPE, SNRPF, SNRPG, SNRPD1, [this subunit], SNRPD3, YBX1, SNRNP35, SRSF7, SNRNP48, PDCD7, TOE1, SNRNP25, PRKRIP1 [CORUM, Compleat; PMID 15146077]
- HTATSF1, SF3B1, SNRPB2, SNRPA1, SNRPB, SNRPE, SNRPF, SNRPG, SNRPD1, [this subunit], SNRPD3, SF3A3, SF3B2, SF3B3, SF3B4, SF3A2, SF3A1, DDX46, PHF5A, SF3B5 [PDB; PDB:7evo]
- HTATSF1, SF3B1, SNRPB2, SNRPA1, SNRPB, SNRPE, SNRPF, SNRPG, SNRPD1, [this subunit], SNRPD3, SF3A3, SF3B2, SF3B3, SF3B4, SF3A2, SF3A1, PHF5A, DDX42, SF3B5 [PDB; PDB:8hk1]
- SMN complex: GEMIN2, SNRPB, GEMIN4, SNRPE, SNRPF, SNRPG, SNRPD1, [this subunit], SNRPD3, SMN1, GEMIN5, GEMIN6, GEMIN7, GEMIN8, DDX20, STRAP [CORUM, Compleat; PMID 17178713]
- HTATSF1, SF3B1, SNRPB2, SNRPA1, SNRPB, SNRPE, SNRPF, SNRPG, SNRPD1, [this subunit], SNRPD3, SF3A3, SF3B2, SF3B3, SF3B4, SF3A2, SF3A1, DDX46, PHF5A, SF3B5, SF3B6 [PDB; PDB:6y5q]
- U5 snRNP complex: SNRNP200, CD2BP2, LSM8, SNRPB, SNRPE, SNRPF, SNRPG, SNRPD1, [this subunit], SNRPD3, SNRPN, TXNL4A, EFTUD2, PRPF8, DDX23, TXNL4B, AAR2 [Compleat; PMID 11720284]
- U1 snRNP complex: SNRNP70, SNRPA, SNRPC, SNRPB, SNRPE, SNRPF, SNRPG, SNRPD1, [this subunit], SNRPD3 [ComplexPortal, SIGNOR; PMID 21113136, 14755292, 33677607, 30765414; PDB:3pgw, PDB:3cw1]
- U2 snRNP complex: HTATSF1, SF3B1, SNRPB2, SNRPA1, SNRPB, SNRPE, SNRPF, SNRPG, SNRPD1, [this subunit], SNRPD3, SF3A3, SF3B2, SF3B3, SF3B4, SF3A2, SF3A1, DDX46, PHF5A, SNIP1, BUD13, SF3B5, RBMX2, SF3B6 [SIGNOR]
- U4 small nuclear ribonucleoprotein complex: PRPF4, PRPF3, SNRPB, SNU13, SNRPE, SNRPF, SNRPG, SNRPD1, [this subunit], SNRPD3 [ComplexPortal; PMID 30315277, 14755292, 26894541, 39068178, 28781166, 21516107; PDB:4WZJ]
- SF3B1, DNAJC8, SNRPB2, SNRNP70, SNRPA, SNRPC, SNRPA1, SNRPB x2, SNRPE x2, SNRPF x2, SNRPG x2, SNRPD1 x2, [this subunit] x2, SNRPD3 x2, SF3A3, SF3B2, SF3B3, SF3B4, SF3A2, SF3A1, SF1, DDX46, PHF5A, SF3B5 [PDB; PDB:7vpx]
- PRPF4, PRPF3, SNRNP200, PRPF6, LSM8, SNRPB x2, SNU13, SNRPE x2, SNRPF x2, SNRPG x2, LSM3, LSM6, SNRPD1 x2, [this subunit] x2, SNRPD3 x2, TXNL4A, EFTUD2, USP39, PRPF8, PRPF31, SNRNP40, DDX23, LSM7, LSM2, LSM5, LSM4 [PDB; PDB:3jcr]
- 18S U11/U12 snRNP: DHX15, SF3B1, SNRPB, SNRPE, SNRPF, SNRPG, SNRPD1, [this subunit], SNRPD3, YBX1, SF3B2, SF3B3, SF3B4, ZRSR2, SNRNP35, SNRNP48, PRPF8, PDCD7, ZCRB1, RNPC3, SNRNP25, SF3B5, ZMAT5, SF3B6 [CORUM, Compleat; PMID 15146077]
- U12-type spliceosomal complex: DHX15, SF3B1, SNRPB, SNRPE, SNRPF, SNRPG, SNRPD1, [this subunit], SNRPD3, YBX1, SF3B2, SF3B3, SF3B4, ZRSR2, SNRNP35, SNRNP48, PHF5A, PDCD7, ZCRB1, RNPC3, SNRNP25, SF3B5, ZMAT5, SF3B6 [Compleat; PMID 15146077]
- U4/U6.U5 snRNP complex: PRPF4, SART1, SNRNP200, PRPF6, LSM8, SNRPA, SNRPB, SNU13, SNRPE, SNRPF, SNRPG, LSM3, LSM6, SNRPD1, [this subunit], SNRPD3, TXNL4A, EFTUD2, USP39, PRPF8, SNRNP27, PRPF31, SNRNP40, RBM42, DDX23, LSM7, LSM2, LSM5, LSM4 [SIGNOR]
- U2 snRNP complex: HTATSF1, SF3B1, LSM8, SNRPB2, SNRPA, SNRPA1, SNRPB, SNRPE, SNRPF, SNRPG, SNRPD1, [this subunit], SNRPD3, SNRPN, SFSWAP, SF3A3, SF3B2, SF3B3, SF3B4, SF3A2, SF3A1, DDB1, PABPC1L2A x2, SDE2, MAPK1IP1L, RBMX2 [Compleat; PMID 11804584]
- PRPF4, SART1, PRPF3, SNRNP200, PRPF6, SNRPB x3, SNU13, SNRPE x3, SNRPF x3, SNRPG x3, SNRPD1 x3, [this subunit] x3, SNRPD3 x3, PRP4K, EFTUD2, SNRNP35, USP39, SNRNP48, PRPF8, CENATAC, PDCD7, PRPF31, SNRNP40, DDX23, SNRNP25, TXNL4B, ZMAT5 [PDB; PDB:8y6o]
- U1 snRNP complex: TCERG1, PRPF40A, LUC7L3, LSM8, SNRPB2, SNRNP70, SNRPA, SNRPC, SNRPB, TIA1, SNRPE, SNRPF, SNRPG, SNRPD1, [this subunit], SNRPD3, SNRPN, TIAL1, SNRNP35, C6orf52, PRPF38B, TCERG1L, PRPF40B, RSRC2, PRPF39, LUC7L, TRNAU1AP, LUC7L2 [Compleat; PMID 9630245]
- U4/U6 x U5 tri-snRNP complex: PRPF4, SART1, PRPF3, SNRNP200, PRPF6, LSM8, SNRPB, SNU13, SNRPE, SNRPF, SNRPG, LSM3, LSM6, SNRPD1, [this subunit], SNRPD3, SNRPN, TXNL4A, EFTUD2, WDR38, PRPF8, PRPF31, ZMAT2, PRPF18, TXNL4B, LSM7, LSM2, LSM5, LSM4 [Compleat; PMID 11720284]
- U5 small nuclear ribonucleoprotein complete complex: SNRNP200, PRPF6, CD2BP2, SNRPB, SNRPE, SNRPF, SNRPG, SNRPD1, [this subunit], SNRPD3, EFTUD2, PRPF8, SNRNP40, DDX23 [ComplexPortal, PDB; PMID 14755292, 38467877, 35188580, 34131137; PDB:8rc0, PDB:8q7w, PDB:8RC0, PDB:8q7x, PDB:8Q91]
- 17S U2 snRNP: U2SURP, DHX15, SF3B1, DNAJC8, SMNDC1, SNRPB2, SNRPA1, HSPD1, SNRPB, U2AF2, SNRPE, SNRPF, SNRPG, SNRPD1, [this subunit], SNRPD3, U2AF1, SRSF1, SF3A3, TRAP1, SF3B2, SF3B3, SF3B4, SF3A2, SF3A1, DDX46, PHF5A, CHERP, RBM17, SF3B5, HMG20B, PUF60, SF3B6 [CORUM, Compleat; PMID 12234937]
- PRPF4, SART1, PRPF3, PPIH, SF3B1, WBP4, SNRNP200, PRPF6, LSM8, SNRPB2, SNRPA1, SNRPB x3, MFAP1, SNU13, SNRPE x3, SNRPF x3, SNRPG x3, LSM3, LSM6, SNRPD1 x3, [this subunit] x3, SNRPD3 x3, TXNL4A, IK, EFTUD2, SF3B3, SMU1, PRPF8, PHF5A, PRPF38A, PRPF31, SNRNP40, ZMAT2, SF3B5, LSM7, LSM2, LSM5, LSM4 [PDB; PDB:5o9z]
- PRPF4, PRPF3, SF3B1, SNRNP200, PRPF6, LSM8, SNRPB2, SNRPA1, SNRPB x3, SNU13, SNRPE x3, SNRPF x3, SNRPG x3, LSM3, LSM6, SNRPD1 x3, [this subunit] x3, SNRPD3 x3, TXNL4A, SF3A3, SF3B2, EFTUD2, SF3B3, SF3B4, SF3A2, SF3A1, USP39, PRPF8, PHF5A, PRPF31, SNRNP40, DDX23, SF3B5, LSM7, LSM2, SF3B6, LSM5, LSM4 [PDB; PDB:6ah0]
- PRPF4, SART1, PRPF3, PPIH, SF3B1, WBP4, SNRNP200, PRPF6, LSM8, SNRPB2, SNRPA1, MFAP1, SNU13, SNRPG x3, LSM3, LSM6, SNRPD1 x3, [this subunit] x3, SNRPD3 x3, TXNL4A, SF3A3, SF3B2, EFTUD2, SF3B3, SF3B4, SF3A2, SF3A1, SMU1, PRPF8, PHF5A, PRPF38A, PRPF31, SNRNP40, ZMAT2, SF3B5, UBL5, LSM7, LSM2, SF3B6, LSM5, LSM4 [PDB; PDB:6ahd]
- PRPF4, SART1, PRPF3, PPIH, SF3B1, WBP4, SNRNP200, PRPF6, LSM8, SNRPB2, SNRPA1, SNRPB x3, SNU13, SNRPE x3, SNRPF x3, SNRPG x3, LSM3, LSM6, SNRPD1 x3, [this subunit] x3, SNRPD3 x3, TXNL4A, SF3A3, SF3B2, EFTUD2, SF3B3, SF3B4, SF3A2, SF3A1, SMU1, PRPF8, PHF5A, PRPF31, SNRNP40, SF3B5, LSM7, LSM2, SF3B6, LSM5, LSM4 [PDB; PDB:8h6l]
- commitment complex: TCERG1, PRPF40A, KHDRBS3, LUC7L3, LSM8, SNRPB2, SNRNP70, SNRPA, SNRPC, SNRPB, U2AF2, TIA1, NCBP2, SNRPE, SNRPF, SNRPG, SNRPD1, [this subunit], SNRPD3, SNRPN, TIAL1, KHDRBS1, NCBP1, SF1, SNRNP35, C6orf52, PRPF38B, TCERG1L, KHDRBS2, PRPF40B, RSRC2, PRPF39, QKI, LUC7L, TRNAU1AP, LUC7L2 [Compleat; PMID 2529976]
- small nuclear ribonucleoprotein complex: RRP9, SLU7, SNRPA1, SNRPB, GEMIN4, SNRPE, SNRPF, SNRPG, LSM6, SNRPD1, [this subunit], SNRPD3, SNRPN, SF3B3, SF3A2, TGS1, LSM4 [Compleat; PMID 1701240, 2928112, 9418896, 2974536, 10523320, 10490618, 11991638, 15181151, 7527560, 10725331, 7512861, 10369684, 16687569, 2531083, 8211113, 7744013]
- PRPF4, SART1, PRPF3, PPIH, SF3B1, SNRNP200, PRPF6, LSM8, SNRPB2, SNRPA1, SNRPB x3, SNU13, SNRPE x3, SNRPF x3, SNRPG x3, LSM3, LSM6, SNRPD1 x3, [this subunit] x3, SNRPD3 x3, TXNL4A, SF3A3, SF3B2, EFTUD2, SF3B3, SF3B4, SF3A2, SF3A1, USP39, PRPF8, PHF5A, PRPF31, SNRNP40, DDX23, SF3B5, LSM7, LSM2, SF3B6, LSM5, LSM4 [PDB; PDB:8r09, PDB:8r0b, PDB:8rm5]
- PRPF4, SART1, PRPF3, SF3B1, SNRNP200, PRPF6, LSM8, SNRPB2, SNRNP70, SNRPA1, SNRPB x4, SNU13, SNRPE x4, SNRPF x4, SNRPG x4, LSM3, LSM6, SNRPD1 x4, [this subunit] x4, SNRPD3 x4, TXNL4A, SF3A3, SF3B2, PRP4K, EFTUD2, SF3B3, SF3B4, SF3A2, SF3A1, USP39, PRPF8, PHF5A, SNRNP27, PRPF31, SNRNP40, RBM42, DDX23, SF3B5, LSM7, LSM2, SF3B6, LSM5, LSM4 [PDB; PDB:8r08]
- PRPF4, SART1, PRPF3, PPIH, SF3B1, WBP4, SNRNP200, PRPF6, LSM8, SNRPB2, SNRPA1, SNRPB x3, MFAP1, SNU13, SNRPE x3, SNRPF x3, SNRPG x3, LSM3, LSM6, SNRPD1 x3, [this subunit] x3, SNRPD3 x3, TXNL4A, SF3A3, SF3B2, EFTUD2, SF3B3, SF3B4, SF3A2, SF3A1, SMU1, PRPF8, PHF5A, PRPF38A, PRPF31, SNRNP40, ZMAT2, SF3B5, UBL5, LSM7, LSM2, SF3B6, LSM5, LSM4 [PDB; PDB:8h6k]
- PRPF4, SART1, PRPF3, SF3B1, SNRNP200, PRPF6, LSM8, SNRPB2, SNRNP70, SNRPA, SNRPC, SNRPA1, SNRPB x4, SNU13, SNRPE x4, SNRPF x4, SNRPG x4, LSM3, LSM6, SNRPD1 x4, [this subunit] x4, SNRPD3 x4, TXNL4A, SF3A3, SF3B2, PRP4K, EFTUD2, SF3B3, SF3B4, SF3A2, SF3A1, USP39, PRPF8, PHF5A, SNRNP27, PRPF31, SNRNP40, RBM42, DDX23, SF3B5, LSM7, LSM2, LSM5, LSM4 [PDB; PDB:6qx9]
- PRPF4, SART1, PRPF3, PPIH, SF3B1, WBP4, SNRNP200, PRPF6, LSM8, SNRPB2, SNRPA1, SNRPB x3, MFAP1, SNU13, SNRPE x3, SNRPF x3, SNRPG x3, LSM3, LSM6, SNRPD1 x3, [this subunit] x3, SNRPD3 x3, TXNL4A, SF3A3, IK x2, SF3B2, EFTUD2, SF3B3, SF3B4, SF3A2, SF3A1, SMU1 x2, USP39, PRPF8, PHF5A, PRPF38A, PRPF31, SNRNP40, ZMAT2, SF3B5, LSM7, LSM2, SF3B6, LSM5, LSM4 [PDB; PDB:8qzs]
- PRPF4, SART1, PRPF3, SF3B1, SNRNP200, PRPF6, LSM8, SNRPB2, SNRPA1, SNRPB x3, SNU13, SNRPE x3, SNRPF x3, SNRPG x3, LSM3, LSM6, SNRPD1 x3, [this subunit] x3, SNRPD3 x3, TXNL4A, SF3A3, SF3B2, PRP4K, EFTUD2, SF3B3, SF3B4, SF3A2, SF3A1, USP39, PRPF8, PHF5A, SNRNP27, PRPF31, SNRNP40, RBM42, DDX23, SF3B5, LSM7, LSM2, SF3B6, LSM5, LSM4 [PDB; PDB:8r0a, PDB:8h6j, PDB:8qxd, PDB:8h6e]
- TCERG1, PRPF4, SART1, PRPF3, PPIH, SF3B1, WBP4, SNRNP200, PRPF6, LSM8, SNRPB2, SNRPA1, SNRPB x3, BUD31, MFAP1, SNU13, SNRPE x3, SNRPF x3, SNRPG x3, LSM3, LSM6, SNRPD1 x3, [this subunit] x3, SNRPD3 x3, TXNL4A, SRSF1, SF3A3 x2, IK x2, SF3B2, EFTUD2, SF3B3, SF3B4, SF3A2 x2, SF3A1, SMU1 x2, PRPF8, PHF5A, PRPF38A, PRPF31, SNRNP40, ZMAT2, SF3B5, UBL5, LSM7, LSM2, SF3B6, LSM5, LSM4 [PDB; PDB:8qo9]
- U4/U6.U5 small nuclear ribonucleoprotein complex: PRPF4, SART1, PRPF3, SNRNP200, PRPF6, LSM8, SNRPB x2, SNU13, SNRPE x2, SNRPF x2, SNRPG x2, LSM3, LSM6, SNRPD1 x2, [this subunit] x2, SNRPD3 x2, TXNL4A, EFTUD2, USP39, PRPF8, SNRNP27, PRPF31, SNRNP40, RBM42, DDX23, LSM7, LSM2, LSM5, LSM4 [ComplexPortal, PDB; PMID 30765414, 26912367, 14755292, 31476650, 26743623, 28781166, 30975767; PDB:6qw6, PDB:3JCR, PDB:3SIU, PDB:4KIT, PDB:6QW6]
- Major Spliceosomal B complex: PRPF4, SART1, PRPF3, SF3B1, SNRNP200, PRPF6, LSM8, SNRPB2, SNRPA1, SNRPB x3, SNU13, SNRPE x3, SNRPF x3, SNRPG x3, LSM3, LSM6, SNRPD1 x3, [this subunit] x3, SNRPD3 x3, TXNL4A, SF3A3, SF3B2, EFTUD2, SF3B3, SF3B4, SF3A2 x2, SF3A1, USP39, PRPF8, SNRNP27, PRPF31, SNRNP40, RBM42, DDX23, SF3B5, LSM7, LSM2, SF3B6, LSM5, LSM4 [ComplexPortal; PMID 38383864, 36526860, 14755292, 31476650, 39068178, 28781166; PDB:3JCR, PDB:4KIT, PDB:3SIU]

Subunit: SNRPD2